iAF987: Murein Recycling
Organism: Geobacter metallireducens GS-15
38 reactions and 19 genes.

1. D-alanine-D-alanine dipeptidase (ALAALAD), EC 3.4.13.22
   D-Alanyl-D-alanine + H2O → 2 D-Alanine  (cytosol)
   Rhea 20662, 20664; KEGG R07651; MetaNetX MNXR95675

2. Murein D,D-endopeptidase (murein3px4p) (periplasm) (MDDEP2pp)
   H2O + Two disacharide linked murein units, tripeptide crosslinked tetrapeptide (A2pm->D-ala) (middle of chain) → Two linked disacharide tetrapeptide and tripeptide murein units (uncrosslinked, middle of chain)  (periplasm)
   MetaNetX MNXR101435

3. Murein lytic transglycosylase (murein4p3p) (periplasm) (MLTGY2pp)
   Two linked disacharide tetrapeptide and tripeptide murein units (uncrosslinked, middle of chain) → N-Acetyl-D-glucosamine(anhydrous)N-Acetylmuramyl-tripeptide + N-Acetyl-D-glucosamine(anhydrous)N-Acetylmuramyl-tetrapeptide  (periplasm)
   Genes: Gmet_1377 or Gmet_1953 or Gmet_2481 or Gmet_2556 or Gmet_3262
   MetaNetX MNXR143246

4. N-Acetyl-D-glucosamine(anhydrous)N-Acetylmuramyl-tripeptide amidase (periplasm) (AGM3PApp)
   N-Acetyl-D-glucosamine(anhydrous)N-Acetylmuramyl-tripeptide + H2O → L-alanine-D-glutamate-meso-2,6-diaminoheptanedioate + N-Acetyl-D-glucosamine(anhydrous)N-Acetylmuramic acid  (periplasm)
   Genes: Gmet_1188 or Gmet_1425
   MetaNetX MNXR95543

5. Tripeptide (LalaDgluMdap) transport via ABC system (periplasm) (3PEPTabcpp)
   L-alanine-D-glutamate-meso-2,6-diaminoheptanedioate [periplasm] + ATP [cytosol] + H2O [cytosol] → L-alanine-D-glutamate-meso-2,6-diaminoheptanedioate [cytosol] + ADP [cytosol] + H+ [cytosol] + Phosphate [cytosol]
   MetaNetX MNXR94970

6. L-alanyl-gamma-D-glutamyl-meso-diaminopimelate hydrolase (LADGMDH)
   L-alanine-D-glutamate-meso-2,6-diaminoheptanedioate + H2O → Meso-2,6-Diaminoheptanedioate + L-alanine-D-glutamate  (cytosol)
   MetaNetX MNXR101002

7. L-alanyl-gamma-glutamate epimerase (ALAGLUE), EC 5.1.1.20
   L-alanine-D-glutamate ⇌ L-alanine-L-glutamate  (cytosol)
   Rhea 28394, 28395; KEGG R10938; MetaNetX MNXR95690

8. L-alanyl-gamma-L-glutamate peptidase (LALGP), EC 3.4.13.18
   L-alanine-L-glutamate + H2O → L-Alanine + L-Glutamate  (cytosol)
   Rhea 29336, 29337; MetaNetX MNXR101011

9. UDP-N-acetylmuramate:L-alanyl-gamma-D-glutamyl-meso-diaminopimelate ligase (UM3PL)
   L-alanine-D-glutamate-meso-2,6-diaminoheptanedioate + ATP + UDP-N-acetylmuramate → ADP + H+ + Phosphate + UDP-N-acetylmuramoyl-L-alanyl-D-gamma-glutamyl-meso-2,6-diaminopimelate  (cytosol)
   MetaNetX MNXR143440

10. GlcNAc-anhMurNAc transport in via proton symport (periplasm) (AGMt2pp)
   N-Acetyl-D-glucosamine(anhydrous)N-Acetylmuramic acid [periplasm] + H+ [periplasm] → N-Acetyl-D-glucosamine(anhydrous)N-Acetylmuramic acid [cytosol] + H+ [cytosol]
   MetaNetX MNXR95555

11. N-Acetyl-D-glucosamine(anhydrous)N-Acetylmuramyl beta -1,4-N-acetylglucosaminidase (AGMH)
   N-Acetyl-D-glucosamine(anhydrous)N-Acetylmuramic acid + H2O → N-Acetyl-D-glucosamine + 1,6-anhydrous-N-Acetylmuramate  (cytosol)
   Genes: Gmet_2918 or Gmet_3177 or Gmet_0833
   MetaNetX MNXR95550

12. N-acetylglucosamine kinase (ACGAMK), EC 2.7.1.59
   N-Acetyl-D-glucosamine + ATP → N-Acetyl-D-glucosamine 6-phosphate + ADP + H+  (cytosol)
   Rhea 17420, 17418; KEGG R01201; MetaNetX MNXR95249

13. 1,6-anhydrous-N-Acetylmuramate kinase (ANHMK)
   1,6-anhydrous-N-Acetylmuramate + ATP + H2O → N-acetylmuramate 6-phosphate + ADP + H+  (cytosol)
   MetaNetX MNXR95840

14. GlcNAc-anhMurNAc tripeptide transport in via proton symport (periplasm) (AGM3Pt2pp)
   N-Acetyl-D-glucosamine(anhydrous)N-Acetylmuramyl-tripeptide [periplasm] + H+ [periplasm] → N-Acetyl-D-glucosamine(anhydrous)N-Acetylmuramyl-tripeptide [cytosol] + H+ [cytosol]
   MetaNetX MNXR95545

15. N-Acetyl-D-glucosamine(anhydrous)N-Acetylmuramyl-tripeptide amidase (AGM3PA)
   N-Acetyl-D-glucosamine(anhydrous)N-Acetylmuramyl-tripeptide + H2O → L-alanine-D-glutamate-meso-2,6-diaminoheptanedioate + N-Acetyl-D-glucosamine(anhydrous)N-Acetylmuramic acid  (cytosol)
   Genes: Gmet_1188 or Gmet_1425
   MetaNetX MNXR95543

16. N-Acetyl-D-glucosamine(anhydrous)N-Acetylmuramyl-tripeptide beta -1,4-N-acetylglucosaminidase (AGM3PH)
   N-Acetyl-D-glucosamine(anhydrous)N-Acetylmuramyl-tripeptide + H2O → N-Acetyl-D-glucosamine + 1,6-anhydrous-N-Acetylmuramyl-tripeptide  (cytosol)
   Genes: Gmet_2918 or Gmet_3177 or Gmet_0833
   MetaNetX MNXR95544

17. Anhydrous-N-Acetylmuramyl-tripeptide amidase (AM3PA)
   1,6-anhydrous-N-Acetylmuramyl-tripeptide + H2O → L-alanine-D-glutamate-meso-2,6-diaminoheptanedioate + 1,6-anhydrous-N-Acetylmuramate  (cytosol)
   Genes: Gmet_1188 or Gmet_1425
   MetaNetX MNXR95792

18. N-Acetyl-D-glucosamine(anhydrous)N-Acetylmuramyl-tetrapeptide amidase (periplasm) (AGM4PApp)
   N-Acetyl-D-glucosamine(anhydrous)N-Acetylmuramyl-tetrapeptide + H2O → L-alanine-D-glutamate-meso-2,6-diaminoheptanedioate-D-alanine + N-Acetyl-D-glucosamine(anhydrous)N-Acetylmuramic acid  (periplasm)
   Genes: Gmet_1188 or Gmet_1425
   MetaNetX MNXR95546

19. Tetrapeptide L,D-carboxypeptidase (periplasm) (4PCPpp)
   L-alanine-D-glutamate-meso-2,6-diaminoheptanedioate-D-alanine + H2O → L-alanine-D-glutamate-meso-2,6-diaminoheptanedioate + D-Alanine  (periplasm)
   MetaNetX MNXR95049

20. Tetrapeptide (LalaDgluMdapDala) transport via ABC system (periplasm) (4PEPTabcpp)
   L-alanine-D-glutamate-meso-2,6-diaminoheptanedioate-D-alanine [periplasm] + ATP [cytosol] + H2O [cytosol] → L-alanine-D-glutamate-meso-2,6-diaminoheptanedioate-D-alanine [cytosol] + ADP [cytosol] + H+ [cytosol] + Phosphate [cytosol]
   MetaNetX MNXR95050

21. Tetrapeptide L,D-carboxypeptidase (4PCP)
   L-alanine-D-glutamate-meso-2,6-diaminoheptanedioate-D-alanine + H2O → L-alanine-D-glutamate-meso-2,6-diaminoheptanedioate + D-Alanine  (cytosol)
   MetaNetX MNXR95049

22. UDP-N-acetylmuramate:L-alanyl-gamma-D-glutamyl-meso-diaminopimelate-D-alanine ligase (UM4PL)
   L-alanine-D-glutamate-meso-2,6-diaminoheptanedioate-D-alanine + ATP + UDP-N-acetylmuramate → ADP + H+ + Phosphate + UDP-N-acetylmuramoyl-L-alanyl-D-gamma-glutamyl-meso-2,6-diaminopimelate-D-alanine  (cytosol)
   MetaNetX MNXR143441

23. UDP-N-acetylmuramoyl-L-alanyl-D-gamma-glutamyl-meso-2,6-diaminopimelate-D-alanine L,D-carboxypeptidase (UM4PCP)
   H2O + UDP-N-acetylmuramoyl-L-alanyl-D-gamma-glutamyl-meso-2,6-diaminopimelate-D-alanine → D-Alanine + UDP-N-acetylmuramoyl-L-alanyl-D-gamma-glutamyl-meso-2,6-diaminopimelate  (cytosol)
   MetaNetX MNXR105116

24. N-Acetyl-D-glucosamine(anhydrous)N-Acetylmuramyl-tetrapeptide L,D-carboxypeptidase (periplasmic) (AGM4PCPpp)
   N-Acetyl-D-glucosamine(anhydrous)N-Acetylmuramyl-tetrapeptide + H2O → D-Alanine + N-Acetyl-D-glucosamine(anhydrous)N-Acetylmuramyl-tripeptide  (periplasm)
   MetaNetX MNXR95547

25. GlcNAc-anhMurNAc tetrapeptide transport in via proton symport (periplasm) (AGM4Pt2pp)
   N-Acetyl-D-glucosamine(anhydrous)N-Acetylmuramyl-tetrapeptide [periplasm] + H+ [periplasm] → N-Acetyl-D-glucosamine(anhydrous)N-Acetylmuramyl-tetrapeptide [cytosol] + H+ [cytosol]
   MetaNetX MNXR95549

26. N-Acetyl-D-glucosamine(anhydrous)N-Acetylmuramyl-tetrapeptide amidase (AGM4PA)
   N-Acetyl-D-glucosamine(anhydrous)N-Acetylmuramyl-tetrapeptide + H2O → L-alanine-D-glutamate-meso-2,6-diaminoheptanedioate-D-alanine + N-Acetyl-D-glucosamine(anhydrous)N-Acetylmuramic acid  (cytosol)
   Genes: Gmet_1188 or Gmet_1425
   MetaNetX MNXR95546

27. N-Acetyl-D-glucosamine(anhydrous)N-Acetylmuramyl-tetrapeptide L,D-carboxypeptidase (AGM4PCP)
   N-Acetyl-D-glucosamine(anhydrous)N-Acetylmuramyl-tetrapeptide + H2O → D-Alanine + N-Acetyl-D-glucosamine(anhydrous)N-Acetylmuramyl-tripeptide  (cytosol)
   MetaNetX MNXR95547

28. N-Acetyl-D-glucosamine(anhydrous)N-Acetylmuramyl-tetrapeptide beta -1,4-N-acetylglucosaminidase (AGM4PH)
   N-Acetyl-D-glucosamine(anhydrous)N-Acetylmuramyl-tetrapeptide + H2O → N-Acetyl-D-glucosamine + 1,6-anhydrous-N-Acetylmuramyl-tetrapeptide  (cytosol)
   Genes: Gmet_2918 or Gmet_3177 or Gmet_0833
   MetaNetX MNXR95548

29. Anhydrous-N-Acetylmuramyl-tetrapeptide amidase (AM4PA)
   1,6-anhydrous-N-Acetylmuramyl-tetrapeptide + H2O → L-alanine-D-glutamate-meso-2,6-diaminoheptanedioate-D-alanine + 1,6-anhydrous-N-Acetylmuramate  (cytosol)
   Genes: Gmet_1188 or Gmet_1425
   MetaNetX MNXR95793

30. Anhydrous-N-Acetylmuramyl-tetrapeptide L,D-carboxypeptidase (AM4PCP)
   1,6-anhydrous-N-Acetylmuramyl-tetrapeptide + H2O → D-Alanine + 1,6-anhydrous-N-Acetylmuramyl-tripeptide  (cytosol)
   MetaNetX MNXR95794

31. Murein D,D-endopeptidase (murein5px4p) (periplasm) (MDDEP3pp)
   H2O + Two disacharide linked murein units, pentapeptide crosslinked tetrapeptide (A2pm->D-ala) (middle of chain) → Two linked disacharide pentapeptide and tetrapeptide murein units (uncrosslinked, middle of chain)  (periplasm)
   MetaNetX MNXR101436

32. Murein D,D-endopeptidase (murein4px4px4p) (periplasm) (MDDEP4pp)
   H2O + Three disacharide linked murein units (tetrapeptide crosslinked tetrapeptide (A2pm->D-ala) & tetrapeptide corsslinked tetrapeptide (A2pm->D-ala)) (middle of chain) → Three disacharide linked murein units (tetrapeptide crosslinked tetrapeptide (A2pm->D-ala), one uncrosslinked tetrapaptide) (middle of chain)  (periplasm)
   MetaNetX MNXR143211

33. Murein lytic transglycosylase (murein4px4p4p) (periplasm) (MLTGY4pp)
   Three disacharide linked murein units (tetrapeptide crosslinked tetrapeptide (A2pm->D-ala), one uncrosslinked tetrapaptide) (middle of chain) → N-Acetyl-D-glucosamine(anhydrous)N-Acetylmuramyl-tetrapeptide + Two disacharide linked murein units, tetrapeptide corsslinked tetrapeptide (A2pm->D-ala) (middle of chain)  (periplasm)
   Genes: Gmet_1377 or Gmet_1953 or Gmet_2481 or Gmet_2556 or Gmet_3262
   MetaNetX MNXR143248

34. Murein D,D-endopeptidase (murein4px4p) (periplasm) (MDDEP1pp)
   H2O + Two disacharide linked murein units, tetrapeptide corsslinked tetrapeptide (A2pm->D-ala) (middle of chain) → Two linked disacharide tetrapeptide murein units (uncrosslinked, middle of chain)  (periplasm)
   MetaNetX MNXR143210

35. Murein lytic transglycosylase (murein4p4p) (periplasm) (MLTGY1pp)
   Two linked disacharide tetrapeptide murein units (uncrosslinked, middle of chain) → 2 N-Acetyl-D-glucosamine(anhydrous)N-Acetylmuramyl-tetrapeptide  (periplasm)
   Genes: Gmet_1377 or Gmet_1953 or Gmet_2481 or Gmet_2556 or Gmet_3262
   MetaNetX MNXR143245

36. Murein L,D-endopeptidase (murein3px3p) (periplasm) (MLDEP1pp)
   H2O + Two disacharide linked murein units, tripeptide crosslinked tripeptide (A2pm->A2pm) (middle of chain) → Two linked disacharide tripeptide murein units (uncrosslinked, middle of chain)  (periplasm)
   Genes: Gmet_0348 or Gmet_1681 or Gmet_1750 or Gmet_1854 or Gmet_2529 or Gmet_2530 or Gmet_3012 or Gmet_1238 or Gmet_1350
   MetaNetX MNXR143242

37. Murein lytic transglycosylase (murein3p3p) (periplasm) (MLTGY3pp)
   Two linked disacharide tripeptide murein units (uncrosslinked, middle of chain) → 2 N-Acetyl-D-glucosamine(anhydrous)N-Acetylmuramyl-tripeptide  (periplasm)
   Genes: Gmet_1377 or Gmet_1953 or Gmet_2481 or Gmet_2556 or Gmet_3262
   MetaNetX MNXR143247

38. Murein L,D-endopeptidase (murein5px3p) (periplasm) (MLDEP2pp)
   H2O + Two disacharide linked murein units, pentapeptide corsslinked tripeptide (A2pm->A2pm) (middle of chain) → Two linked disacharide pentapeptide and tripeptide murein units (uncrosslinked, middle of chain)  (periplasm)
   Genes: Gmet_0348 or Gmet_1681 or Gmet_1750 or Gmet_1854 or Gmet_2529 or Gmet_2530 or Gmet_3012 or Gmet_1238 or Gmet_1350
   MetaNetX MNXR143243